# Selenite/selenate symporter

Organism: Escherichia coli K-12

## Subunits
Sulfate transport system permease protein cysT (cysU, UniProt P16701). Involved in transporter activity. Part of the ABC transporter complex cysAWTP (TC 3.A.1.6.1) involved in sulfate/thiosulfate import. Probably responsible for the translocation of the substrate across the membrane.
Sulfate/thiosulfate import ATP-binding protein cysA (cysA, UniProt P16676), EC 3.6.3.25. Part of the ABC transporter complex CysAWTP involved in sulfate/thiosulfate import. Responsible for energy coupling to the transport system.
Sulfate transport system permease protein cysW (cysW, UniProt P0AEB0). Involved in transporter activity. Part of the ABC transporter complex cysAWTP (TC 3.A.1.6.1) involved in sulfate/thiosulfate import. Probably responsible for the translocation of the substrate across the membrane.

## Transport
Selenite: Periplasmic Space => Cytosol; Selenic acid: Periplasmic Space => Cytosol; transporter in Inner Membrane